ARFIP2 (Homo sapiens): relations recorded in PhosphoSitePlus

ARFIP2 has its phosphorylation controlled by AKT1 [PMID 15809304, 23312004, 24719451, 27251275].